Compound: 11alpha,17beta-Dihydroxy-2alpha,17-dimethylandrost-4-en-3-one
KEGG compound C15022

[Properties]
* Formula: C21H32O3
* Exact mass: 332.2351
* Mol weight: 332.48

[Cross-references]
* PubChem: 17396019
* ChEBI: 79545
* J-GLOBAL: J2.791.698H
